geranylgeranyl-diphosphate diphosphate-lyase (cyclizing, allokutznerene-formimg)
KEGG reaction R13296

Equation:
Geranylgeranyl diphosphate <=> Allokutznerene + Diphosphate

Compounds:
- Diphosphate (C00013, H4P2O7)
- Geranylgeranyl diphosphate (C00353, C20H36O7P2)
- Allokutznerene (C22898)

Enzymes:
- allokutznerene synthase (EC 4.2.3.224)
